COVID-19 and endothelial cell senescence
Organism: Homo sapiens. WikiPathways WP5256.
Classified as: signaling pathway; viral infectious disease; type I interferon signaling pathway; severe acute respiratory syndrome; COVID-19

The role of SARS-CoV-2 proteins in causing endothelial cell senescence.

Steps of the pathway:
- nsp4 => mitochondria (dashed line)
- mitochondrial dysfunction -> cytokines
- cytokines -> [STING pathway in Kawasaki-like disease and COVID-19]
- orf8 -> IL17RA (PMID 35343786)
- orf8 -> IL17RC (PMID 35343786)
- orf3a -> ANO6
- orf3a -> TLR4
- ANO6 -> Endothelial cell senescence (dashed line)
- TLR4 -> Endothelial cell senescence (dashed line)

Also drawn, without a connecting line: IL17A

Gene products (8): IL17RA, ANO6, IL17A, TLR4, 3a, 8, IL17RC, nsp4

Linked pathways: STING pathway in Kawasaki-like disease and COVID-19
Diagram labels: virus protein; blood monocytes
Notes on components:
- orf3a: PDB structure for SARS-CoV strain: 6JYT
- orf8: PDB structure for SARS-CoV strain: 6JYT
- nsp4: PDB structure for SARS-CoV strain: 6JYT; PRO_0000449622
References:
- Lei X et al. (2020) Activation and evasion of type I interferon responses by SARS-CoV-2. Nat Commun. PMID 32733001
- Xia H et al. (2020) Evasion of Type I Interferon by SARS-CoV-2. Cell Rep. PMID 32979938
- Baines KJ et al. (2018) Azithromycin treatment modifies airway and blood gene expression networks in neutrophilic COPD. ERJ Open Res. PMID 30406125
- Sa Ribero M et al. . PMID 32726355
- Yamauchi K et al. (2009) Azithromycin suppresses interleukin-12p40 expression in lipopolysaccharide and interferon-gamma stimulated macrophages. Int J Biol Sci. PMID 19893639
- Khanmohammadi S et al. (2021) Role of Toll-like receptors in the pathogenesis of COVID-19. J Med Virol. PMID 33506952
- Edelmann MJ et al. (2011) Pharmacological targets in the ubiquitin system offer new ways of treating cancer, neurodegenerative disorders and infectious diseases. Expert Rev Mol Med. PMID 22088887
- Gautret P et al. (2020) Hydroxychloroquine and azithromycin as a treatment of COVID-19: results of an open-label non-randomized clinical trial. Int J Antimicrob Agents. PMID 32205204
- Yamauchi K et al. (2009) Azithromycin suppresses interleukin-12p40 expression in lipopolysaccharideand interferon-gamma stimulated macrophages. Int J Biol Sci. PMID 19893639
- Ramirez-Ortiz ZG et al. (2015) The receptor TREML4 amplifies TLR7-mediated signaling during antiviral responses and autoimmunity. Nat Immunol. PMID 25848864
- Ratia K et al. (2008) A noncovalent class of papain-like protease/deubiquitinase inhibitors blocks SARS virus replication. Proc Natl Acad Sci U S A. PMID 18852458
- Carter-Timofte ME et al. (2020) Deciphering the Role of Host Genetics in Susceptibility to Severe COVID-19. Front Immunol. PMID 32695122
- Wu X et al. (2022) Viral Mimicry of Interleukin-17A by SARS-CoV-2 ORF8. mBio. PMID 35343786
- Aghai ZH et al. (2007) Azithromycin suppresses activation of nuclear factor-kappa B and synthesis of pro-inflammatory cytokines in tracheal aspirate cells from premature infants. Pediatr Res. PMID 17667842
- Xia H et al. (2020) Antagonism of Type I Interferon by Severe Acute Respiratory Syndrome Coronavirus 2. J Interferon Cytokine Res. PMID 33337934